Pathway figure: Co-Culture of Halotolerant Bacteria to Produce Poly(3-hydroxybutyrate-co-3-hydroxyvalerate) Using Sewage Wastewater Substrate
Paper: Co-Culture of Halotolerant Bacteria to Produce Poly(3-hydroxybutyrate-co-3-hydroxyvalerate) Using Sewage Wastewater Substrate. Naima Khan, et al. Polymers (Basel). 2022 Nov;14(22):4963. PMC9699070, F8

Caption: The metabolic pathway involved in the biosynthesis of polyhydroxybutyrate; the incorporation of alkyl alcohols leads to the synthesis of various monomers, such as valeric acid, for co-polymer production (extracted from KEEG).
